Glycine Metabolism (SMP0002428, PW002535)

Organism: Arabidopsis thaliana
Category: Metabolite Pathway / Metabolic

Description:
The biosynthesis of glycine begins with 3-phospho-D-glycerate being metabolize into 3-phosphohydroxypyruvate through a 3-phosphoglycerate dehydrogenase. The resulting compound 3-phosphohydroxypyruvate is transaminated into 3-phospho-L-serine through a phosphoserine transaminase. This is followed by 3-phospho-L-serine being dephosphorylated through a phosphoserine phosphatase resulting in the release of a phosphate and Serine which can then be used to synthesize glycine through a serine hydroxymethyltransferase. Serine can also be incorporated into the mitochondrion and then serine can then be used to synthesize glycine through a mitochondrial serine hydroxymethyltransferase. Glycine is then used to synthesize formic acid by first being metabolized into 5,10 methylene THF, which is transformed into a 5,10 methenyltetrahydrofolate , followed by an N10 formyl tetrahydrofolate and lastly formic acid, all through a mitochondrial C1-tetrahydrofolate synthase. Glycine can also be synthesized from threonine through a threonine aldolase resulting in the release of acetaldehyde and glycine. Glycine can also be synthesized from glyoxylate interacting with alanine through a glyoxylate aminotransferase resulting in the release of glycine and pyruvic acid.

Proteins:
Serine hydroxymethyltransferase 7 (SHM7, Q84WV0); Phosphoserine aminotransferase 1, chloroplastic (PSAT, Q96255); Serine hydroxymethyltransferase 6 (SHM6, Q9LM59); D-3-phosphoglycerate dehydrogenase 2, chloroplastic (PGDH, O04130); Phosphoserine phosphatase, chloroplastic (PSP, O82796); Bifunctional protein FolD 1, mitochondrial (AT2G38660, A2RVV7); Aminomethyltransferase, mitochondrial (AT1G11860, O65396); Serine--glyoxylate aminotransferase (AGT, Q56YA5); Probable low-specificity L-threonine aldolase 1 (THA1, Q8RXU4); threonine aldolase 2 (THA2, Q9FPH3)

Metabolites:
10-Formyltetrahydrofolate; 3-Phosphoglyceric acid; 5,10-Methenyltetrahydrofolic acid; 5,10-Methylene-THF; Acetaldehyde; Adenosine diphosphate; Adenosine triphosphate; Ammonium; DL-O-Phosphoserine; Formic acid; Glycine; Glyoxylic acid; Hydrogen Ion; L-Alanine; L-Allothreonine; L-Glutamic acid; L-Serine; L-Threonine; NAD; NADH; NADP; NADPH; Oxoglutaric acid; Phosphate; Phosphohydroxypyruvic acid; Pyruvic acid; Tetrahydrofolic acid; Water

Reactions:
1. 3-Phosphoglyceric acid + NAD => NADH + Hydrogen Ion + Phosphohydroxypyruvic acid; catalyst: D-3-phosphoglycerate dehydrogenase 2, chloroplastic (PGDH); EC 1.1.1.95
2. L-Glutamic acid + Phosphohydroxypyruvic acid => Oxoglutaric acid + DL-O-Phosphoserine; catalyst: Phosphoserine aminotransferase 1, chloroplastic (PSAT); EC 2.6.1.52
3. Water + DL-O-Phosphoserine => L-Serine + Phosphate; catalyst: Phosphoserine phosphatase, chloroplastic (PSP); EC 3.1.3.3
4. Transport: L-Serine [Cytosol] => L-Serine [Mitochondrion]
5. Glyoxylic acid + L-Alanine => Glycine + Pyruvic acid; catalyst: Serine--glyoxylate aminotransferase (AGT); EC 2.6.1.44
6. L-Threonine => Glycine + Acetaldehyde; catalyst: Probable low-specificity L-threonine aldolase 1 (THA1); EC 4.1.2.48
7. Glycine + Acetaldehyde <=> L-Allothreonine; catalyst: Threonine aldolase complex (THA2, THA1); EC 4.1.2.48
8. Tetrahydrofolic acid + Glycine => 5,10-Methylene-THF + Ammonium; catalyst: Aminomethyltransferase, mitochondrial (AT1G11860); EC 2.1.2.10
9. 5,10-Methylene-THF + NADP => 5,10-Methenyltetrahydrofolic acid + NADPH; catalyst: Bifunctional protein FolD 1, mitochondrial (AT2G38660); EC 1.5.1.5,3.5.4.9, 6.3.4.3
10. 5,10-Methenyltetrahydrofolic acid + Water => Hydrogen Ion + 10-Formyltetrahydrofolate; catalyst: Bifunctional protein FolD 1, mitochondrial (AT2G38660)
11. Adenosine diphosphate + 10-Formyltetrahydrofolate + Phosphate => Tetrahydrofolic acid + Formic acid + Adenosine triphosphate; catalyst: Bifunctional protein FolD 1, mitochondrial (AT2G38660)
12. Tetrahydrofolic acid + L-Serine => Water + 5,10-Methylene-THF + Glycine; catalyst: Serine hydroxymethyltransferase 6 (SHM6); EC 2.1.2.1
13. Tetrahydrofolic acid + L-Serine => Water + 5,10-Methylene-THF + Glycine; catalyst: Serine hydroxymethyltransferase 7 (SHM7); EC 2.1.2.1

References:
PMID 12631323, PMID 11309139, PMID 12529529, PMID 11154287, PMID 19413687, PMID 17172352, PMID 15888445, PMID 15659103, PMID 16661733, PMID 9881164, PMID 10617198, PMID 27862469